Pathway figure: Autophagy inhibition synergistically enhances anti-cancer efficacy of RAMBA, VN/12-1 in SKBR-3 cells and tumor xenografts
Paper: Autophagy inhibition synergistically enhances anti-cancer efficacy of RAMBA, VN/12-1 in SKBR-3 cells and tumor xenografts. Abhijit M. Godbole, et al. Mol Cancer Ther. ;11(4):898-908. PMC3959769, F6

Caption: VN/12-1 induces ER stress. This results in inhibition of protein translation, downregulation key cell cycle proteins such as cyclin D1 and arrest in G1-S phase cell cycle transition. Addition of CHL enhances the ER stress and switches it from reversible (protective) pathway to irreversible (apoptotic) pathway by CHOP upregulation. VN/12-1 inhibits PI3K-Akt-mTOR pathway and activates autophagy. Inhibition of VN/12-1-mediated autophagy by CHL potentiates apoptosis by activation of caspase 9 and PARP cleavage.
